Reaction: H2O + O2 + all-trans-Retinal <-> H2O2 + Retinoate (SABIO-RK)
Pathways: Metabolic pathways; Retinol metabolism
KEGG Reaction: R02125